Pathway figure: Working hypothesis on the distinct mechanisms by which TNFA/IL-1B and IL-6 inhibit the hepatic GH-IGF-I pathway during inflammation
Paper: Distinct mechanisms of induction of hepatic growth hormone resistance by endogenous IL-6, TNF-α, and IL-1β. Yueshui Zhao, et al. Am J Physiol Endocrinol Metab. 2014 Jul 15;307(2):E186-E198. PMC4101637, F10
Possible Homo sapiens genes, matched automatically to the figure's text: GHR, IL1B, JAK2
Possible Mus musculus genes, matched automatically to the figure's text: Ghr, Gh, Jak2

Caption: Working hypothesis on the distinct mechanisms by which TNF-α/IL-1β and IL-6 inhibit the hepatic GH-IGF-I pathway during inflammation. TNF-α and IL-1β inhibit GH signaling via inhibition of GHR expression, while IL-6 inhibits GH signaling via stimulation of SOCS3 (left). When GHR expression is maximally inhibited by TNF-α and IL-1β and perhaps some other factors, the IL-6-SOCS3 pathway no longer plays a role in regulating the hepatic GH-IGF-I pathway (right).
